Pathway: L-valine biosynthesis
Organism: Bacillus thuringiensis (strain Al Hakam)

Class: Amino-acid biosynthesis

Sub-pathway: L-valine from pyruvate
Step 3 of 4: Dihydroxy-acid dehydratase, gene ilvD (BALH_1628), UniProt A0RCL3, EC 4.2.1.9
  (2R)-2,3-dihydroxy-3-methylbutanoate => 3-methyl-2-oxobutanoate + H2O [RHEA:24809]
  (2R,3R)-2,3-dihydroxy-3-methylpentanoate => (S)-3-methyl-2-oxopentanoate + H2O [RHEA:27694]
  Cofactors: [2Fe-2S] cluster, Mg(2+)
  Function: Functions in the biosynthesis of branched-chain amino acids. Catalyzes the dehydration of (2R,3R)-2,3-dihydroxy-3-methylpentanoate (2,3-dihydroxy-3-methylvalerate) into 2-oxo-3-methylpentanoate (2-oxo-3-methylvalerate) and of (2R)-2,3-dihydroxy-3-methylbutanoate (2,3-dihydroxyisovalerate) into 2-oxo-3-methylbutanoate (2-oxoisovalerate), the penultimate precursor to L-isoleucine and L-valine, respectively.
  Evidence for the pathway: by sequence model
